MNXR206103: reaction in the MetaNetX namespace

Reaction: Metronidazole Beta-D-Glucuronide (MNXM1560684) [side 1] + H(+) (MNXM1) [side 1] + ADP (MNXM40333) [side 1] + phosphate (MNXM9) [side 1] = Metronidazole Beta-D-Glucuronide (MNXM1560684) [side 2] + ATP (MNXM3) [side 1] + H2O (WATER) [side 1]
Mass and charge balanced. Transport between compartments.

The same reaction in each source database:
- VMH MTZ_GLCabc: Water [cytosol] + ATP [cytosol] + Metronidazole Beta-D-Glucuronide [extracellular] => h [cytosol] + ADP [cytosol] + hydrogenphosphate [cytosol] + Metronidazole Beta-D-Glucuronide [cytosol]
